Small RNA: mgrR
Species: Escherichia coli K-12 MG1655
Database: sRNATarBase 3
Regulator gene: ncRNA

Repressed targets (2):
- ygdQ, PF03741 family inner membrane protein YgdQ: mRNA target
- eptB, phosphoethanolamine transferase EptB: mRNA target
